# Carfentanil
KEGG drug group DG01339

Class:
* Neuropsychiatric agent
* DG01564  Opioid receptor agonist
* DG01563  mu-Opioid receptor agonist
* Analgesic
* DG01984  Opioid analgesics

Members:
* D07620  Carfentanil (INN)
* D03405  Carfentanil citrate (USAN)
